Regulon: MalI regulon
Species: Klebsiella pneumoniae subsp. pneumoniae MGH 78578
Database: RegPrecise 3
Biological process: Maltose utilization
Regulator family: LacI
Regulator locus tag: KPN_01513
Regulog: MalI - Enterobacteriales
Regulator type: Transcription factor
Regulation mode: repressor
Size: 3 genes in 2 operons
Method: comparative genomics reconstruction; positions are relative to the first gene's start codon

Regulated operons:
- malX-malY. Site: TCGATAAAACGTTTTATCTT at -68 (score 6.9). Genes: malX (KPN_01512): PTS system, maltose and glucose-specific IIC component (EC 2.7.1.69) / PTS system, maltose and glucose-specific IIB component (EC 2.7.1.69); malY (KPN_01511): Cystathionine beta-lyase (EC 4.4.1.8) / Maltose regulon modulator.
- malI. Site: AAGATAAAACGTTTTATCGA at -46 (score 6.6). Genes: malI (KPN_01513): Maltose regulon regulatory protein MalI.
